transfluthrin
Danio rerio, Comparative Toxicogenomics Database, MeSH C560613

Transfluthrin affects the activity of protein:
- ache (PMID 36868382)

Effects on cell and tissue processes:
- transfluthrin results in decreased social behavior (PMID 36868382)
